Relations of Homo sapiens NADK in Recon X, through Pathway Commons
These relations were computed from reaction records, so a cited paper may support only one of the underlying steps.

NADK catalyses a step that follows the step catalysed by NME1; NME1-NME2; NME2; NME3; NME4; NME5; NME6; NME7; NMNAT2 [PMID 11594753, 12359228]; NMNAT3 [PMID 11594753, 17402747]; NUDT2 [PMID 7767787, 9479504]; PKLR [PMID 1896471, 2040271, 3126495, 11594753, 11960989, 15982340 and 3 more]; PKM [PMID 1854723, 1896471, 2040271, 3126495, 11594753, 11960989 and 4 more]; SGPL1 [PMID 1459, 8132483, 14598172, 18406340]; SLC25A19 [PMID 11226231]; SLC25A4 [PMID 2648994, 5840415, 5857365, 9587671, 11594753, 11809823 and 2 more]; TMEM54.
NADK catalyses a step that precedes the step catalysed by AK1 [PMID 40615, 11594753, 11912132]; AK5 [PMID 9434148]; AK7; DUOX1 [PMID 11594753, 15677770, 15972824]; DUOX2 [PMID 11594753, 15677770, 15972824]; GUK1 [PMID 177353, 211390, 6248551, 8663313, 11594753]; ITPA [PMID 10727395]; NME1; NME1-NME2; NME2; NME3; NME4; NME5; NME6; NME7; PKLR [PMID 1896471, 2040271, 3126495, 11594753, 11960989, 15982340 and 3 more]; PKM [PMID 1854723, 1896471, 2040271, 3126495, 11594753, 11960989 and 4 more]; RRM1 [PMID 11594753, 14729598, 16376858]; RRM2 [PMID 11594753, 14729598, 16376858]; SGPL1 [PMID 1459, 8132483, 14598172, 18406340]; SLC25A14 [PMID 14598172]; SLC25A27 [PMID 14598172]; SLC25A4 [PMID 2648994, 5840415, 5857365, 9587671, 11594753, 11809823 and 2 more]; TMEM54; UCP1 [PMID 14598172].
NADK catalyses a step that precedes the step catalysed by UCP2 [PMID 14598172].
NADK controls consumption of ATP(4-) [PMID 11594753]; NAD(1-) [PMID 11594753].
NADK controls production of ADP; NADP(3-) [PMID 11594753]; proton.